androsterone-3-O-(beta-D-glucuronate)(in) + ATP + H2O = androsterone-3-O-(beta-D-glucuronate)(out) + ADP + phosphate + H(+)
Rhea reaction RHEA:88091

Participants:
- androsterone-3-O-(beta-D-glucuronate) [androsterone-3-O-(beta-D-glucuronide)(1−)] (inside): CHEBI:747360; formula C25H37O8, charge -1
- ATP [ATP(4−)]: CHEBI:30616; formula C10H12N5O13P3, charge -4; SMILES Nc1ncnc2c1ncn2[C@@H]1O[C@H](COP(=O)([O-])OP(=O)([O-])OP(=O)([O-])[O-])[C@@H](O)[C@H]1O
- H2O [water]: CHEBI:15377; formula H2O, charge 0; SMILES O
- androsterone-3-O-(beta-D-glucuronate) [androsterone-3-O-(beta-D-glucuronide)(1−)] (outside): CHEBI:747360; formula C25H37O8, charge -1
- ADP [ADP(3−)]: CHEBI:456216; formula C10H12N5O10P2, charge -3; SMILES Nc1ncnc2c1ncn2[C@@H]1O[C@H](COP(=O)([O-])OP(=O)([O-])[O-])[C@@H](O)[C@H]1O
- phosphate [hydrogenphosphate]: CHEBI:43474; formula HO4P, charge -2; SMILES O=P([O-])([O-])O
- H(+) [hydron]: CHEBI:15378; formula H, charge 1; SMILES [H+]
Status: approved, transport across a membrane, chemically balanced.

Literature: PMID:31704245
